Reaction: 1-dodecanoyl-sn-glycerol 3-phosphate + phosphate = Dodecanoly-phosphate (n-C12:0) + sn-glycerol 3-phosphate
Not balanced or not checked.
Compounds:
- 1-dodecanoyl-sn-glycerol 3-phosphate (MNXM1103432; chebi:72682), C15H29O7P, charge -2, SMILES CCCCCCCCCCCC(=O)OC[C@@H](O)COP(=O)([O-])[O-]
- phosphate (MNXM9; chebi:43474), HO4P, charge -2, SMILES [H]OP(=O)([O-])[O-]
- Dodecanoly-phosphate (n-C12:0) (MNXM147470; biggM:ddcap)
- sn-glycerol 3-phosphate (MNXM66; chebi:57597), C3H7O6P, charge -2, SMILES O=P([O-])([O-])OC[C@H](O)CO

The same reaction in each source database:
- BiGG: 1-dodecanoyl-sn-glycerol 3-phosphate + H+ + Phosphate = Dodecanoly-phosphate (n-C12:0) + Glycerol 3-phosphate

Names: Acyl-phosphate:glycerol-3-phosphate acyltransferase (C12:0)

Source identifiers: BiGG APG3PAT120
MetaNetX MNXR95869
